Ortholog: indolepyruvate ferredoxin oxidoreductase, beta subunit
KEGG ortholog K00180
Symbol: iorB
EC: 1.2.7.8

Functional classification
  KEGG Orthology (KO) > Not Included in Pathway or Brite > Unclassified: metabolism > Enzymes with EC numbers
  Enzymes > 1. Oxidoreductases > 1.2  Acting on the aldehyde or oxo group of donors > 1.2.7  With an iron-sulfur protein as acceptor > 1.2.7.8  indolepyruvate ferredoxin oxidoreductase
  Enzymes of 2-oxocarboxylic acid metabolism [br01601.html] > 2-Oxoacid oxidizing enzymes

Cross-references
  COG: COG1014

References
  Siddiqui MA et al. Indolepyruvate ferredoxin oxidoreductase from Pyrococcus sp. KOD1 possesses a mosaic structure showing features of various oxidoreductases. Mol Gen Genet 254:433-9 (1997) PMID:9180697
  Tersteegen A et al. Structures and functions of four anabolic 2-oxoacid oxidoreductases in Methanobacterium thermoautotrophicum. Eur J Biochem 244:862-8 (1997) PMID:9108258
